# paspaline-B,NADPH:oxygen oxidoreductase
KEGG reaction R10356

Equation:
Paspaline B + NADPH + H+ + Oxygen <=> 12-Demethyl-11,12-dehydropaspaline + NADP+ + H2O + Formate

Compounds:
H2O (C00001, H2O)
NADPH (C00005, C21H30N7O17P3)
NADP+ (C00006, C21H29N7O17P3)
Oxygen (C00007, O2)
Formate (C00058, CH2O2)
H+ (C00080, H)
12-Demethyl-11,12-dehydropaspaline (C20534, C27H35NO2)
Paspaline B (C20587, C28H37NO3)

Substrate-product pairs:
NADPH / NADP+ (RC00001)
12-Demethyl-11,12-dehydropaspaline / Paspaline B (RC03239)

Pathways:
Indole diterpene alkaloid biosynthesis (map00403)
Biosynthesis of secondary metabolites (map01110)

Enzymes:
(EC 1.14.13.-)

Orthologs:
cytochrome P450 monooxygenase (PAXP, ATMP, K18388)
cytochrome P450 monooxygenase (LTMP, TERP, K18392)

Comment:
cytochrome P450
